MNXR207172: reaction in the MetaNetX namespace

Reaction: L-lysine = Procollagen L-lysine
Not balanced or not checked.

The same reaction in each source database:
- VMH r1386: L-lysine => Procollagen L-lysine
